Suppressive mechanism of regulatory T (Treg) cells
Regulatory T (Treg) cells in cancer: Can Treg cells be a new therapeutic target?. Yoshihiro Ohue, et al. Cancer Sci. 2019 Jul;110(7):2080-2089. PMC6609813, F2

Suppressive mechanism of regulatory T (Treg) cells. Treg cells exert their immunosuppressive function through several mechanisms. The first immunosuppressive mechanisms involving cytokines include consumption of interleukin (IL)‐2 by Treg cells highly expressing CD25 (IL‐2 receptor α‐chain), suppression by inhibitory cytokines, such as transforming growth factor (TGF)‐β, IL‐10, and IL‐35, and direct killing of effector or antigen‐presenting cells (APC) by perforin, granzyme B, or Fas/Fas ligand (FasL) interaction. The second immunosuppressive mechanisms involving immune checkpoint molecules include inhibition of effector T cells by the lymphocyte activation gene‐3 (LAG‐3)‐MHC class II pathway and Treg activation through the inducible T‐cell costimulator (ICOS)‐ICOS ligand (ICOSL) and programmed cell death (PD)‐1/PD‐ligand (PD‐L)1 pathways. The third immunosuppressive mechanisms include metabolic modulation by indoleamine 2,3‐dioxygenase (IDO) expression in dendritic cells (DC), which exhausts T cells because critical amino acids for survival are depleted. Furthermore, the generation of adenosine from ATP, which is metabolized by CD39 and CD73 expressed in activated Treg cells, results in T cell suppression from the induction of negative signaling to effector T cells and APCs. The fourth immunosuppressive mechanism involves DCs through cytotoxic T‐lymphocyte antigen‐4 (CTLA‐4) and decreased CD80/86 expression by APCs by binding to CTLA‐4 expressed by activated eTreg cells, which causes impairment of APC maturation, downregulation of CD80/86 molecules on APCs, and attenuation of T cell stimulation. A2AR, A2A receptor; CNS, conserved noncoding sequence; Krn, kyneurenine; pDC, plasmacytoid dendritic cell; Trp, tryptophan

Possible Homo sapiens genes, matched automatically to the figure's text: APC, ADO, FOXP3, FAS, LAG3, CD80, CD86, PDC, CD28, ICOS
